Category: DIABETES MELLITUS, TYPE 2, PROTECTION AGAINST
Organism: Homo sapiens
Source: DisGeNet, disease

Members (10):
1. AKT2, HNF1B, HNF4A, INSR, IRS1, MAPK8IP1, NEUROD1, PAX4, PPP1R3A, SLC2A4